Organism: Homo sapiens
Source: CORUM
Cell line: BJAB B-cell lymphoma cell line
Purification: coimmunoprecipitation; proximity ligation assay
Reference: PMID 28182009

Subunits (2):
- FAS (Fas cell surface death receptor): Tumor necrosis factor receptor superfamily member 6
- CD40 (CD40 molecule): Tumor necrosis factor receptor superfamily member 5

Complex: CD40-FAS complex
CD40 mediates receptor self-assembly and can also form receptor heteromers with either FAS or TRAILR2 in the Burkitt B-cell lymphoma BJAB cell line. These heteromers also form at the endogenous level, and appear to be dynamic, driven by the preferential association of CD40 with TRAILR2 over Fas. Receptor heteromer formation can negatively regulate CD40L-induced responses, suggesting that the formation of heteromers between receptors with opposite functions may represent the most apical regulation of TNFRSF signalling.
Functions: regulation of adaptive immune response; tumor necrosis factor receptor superfamily complex; tumor necrosis factor receptor activity; tumor necrosis factor-mediated signaling pathway
